MNXR177902: RXN66-144.c

Reaction: 4-(3-Pyridyl)-3-butenoic acid = 3-Pyridinebutanoic acid
Not balanced or not checked.

The same reaction in each source database:
- ModelSEED rxn26792 (RXN66-144.c): 2 H+ + 4-(3-pyridyl)-3-butenoate = 4-(3-pyridyl)-butanoate
